PITHD1 (PITH (C-terminal proteasome-interacting domain of thioredoxin-like) domain containing 1)
Signalling relations curated in SPIKE. Organism: Homo sapiens.

Interacts with: CDC73 (Y2H) [PMID 16169070]